Organism: Bos taurus

Pathways
Cardiolipin Biosynthesis CL(16:1(9Z)/22:6(4Z,7Z,10Z,13Z,16Z,19Z)/22:5(4Z,7Z,10Z,13Z,16Z)/22:6(4Z,7Z,10Z,13Z,16Z,19Z)) (SMP0078112); Cardiolipin Biosynthesis CL(16:1(9Z)/22:6(4Z,7Z,10Z,13Z,16Z,19Z)/22:5(7Z,10Z,13Z,16Z,19Z)/16:1(9Z)) (SMP0078113); Cardiolipin Biosynthesis CL(16:1(9Z)/22:6(4Z,7Z,10Z,13Z,16Z,19Z)/22:5(7Z,10Z,13Z,16Z,19Z)/22:5(4Z,7Z,10Z,13Z,16Z)) (SMP0078114); Cardiolipin Biosynthesis CL(16:1(9Z)/22:6(4Z,7Z,10Z,13Z,16Z,19Z)/22:5(7Z,10Z,13Z,16Z,19Z)/22:5(7Z,10Z,13Z,16Z,19Z)) (SMP0078115); Cardiolipin Biosynthesis CL(16:1(9Z)/22:6(4Z,7Z,10Z,13Z,16Z,19Z)/22:5(7Z,10Z,13Z,16Z,19Z)/22:6(4Z,7Z,10Z,13Z,16Z,19Z)) (SMP0078116); Cardiolipin Biosynthesis CL(16:1(9Z)/22:6(4Z,7Z,10Z,13Z,16Z,19Z)/22:6(4Z,7Z,10Z,13Z,16Z,19Z)/16:0) (SMP0078117); Cardiolipin Biosynthesis CL(16:1(9Z)/22:6(4Z,7Z,10Z,13Z,16Z,19Z)/22:6(4Z,7Z,10Z,13Z,16Z,19Z)/16:1(9Z)) (SMP0078118); Cardiolipin Biosynthesis CL(16:1(9Z)/22:6(4Z,7Z,10Z,13Z,16Z,19Z)/22:6(4Z,7Z,10Z,13Z,16Z,19Z)/18:0) (SMP0078119); Cardiolipin Biosynthesis CL(16:1(9Z)/22:6(4Z,7Z,10Z,13Z,16Z,19Z)/22:6(4Z,7Z,10Z,13Z,16Z,19Z)/18:1(11Z)) (SMP0078120); Cardiolipin Biosynthesis CL(16:1(9Z)/22:6(4Z,7Z,10Z,13Z,16Z,19Z)/22:6(4Z,7Z,10Z,13Z,16Z,19Z)/18:1(9Z)) (SMP0078121); Cardiolipin Biosynthesis CL(16:1(9Z)/22:6(4Z,7Z,10Z,13Z,16Z,19Z)/22:6(4Z,7Z,10Z,13Z,16Z,19Z)/18:2(9Z,12Z)) (SMP0078122); Cardiolipin Biosynthesis CL(16:1(9Z)/22:6(4Z,7Z,10Z,13Z,16Z,19Z)/22:6(4Z,7Z,10Z,13Z,16Z,19Z)/20:4(5Z,8Z,11Z,14Z)) (SMP0078123); Cardiolipin Biosynthesis CL(16:1(9Z)/22:6(4Z,7Z,10Z,13Z,16Z,19Z)/22:6(4Z,7Z,10Z,13Z,16Z,19Z)/22:5(4Z,7Z,10Z,13Z,16Z)) (SMP0078124); Cardiolipin Biosynthesis CL(16:1(9Z)/22:6(4Z,7Z,10Z,13Z,16Z,19Z)/22:6(4Z,7Z,10Z,13Z,16Z,19Z)/22:5(7Z,10Z,13Z,16Z,19Z)) (SMP0078125); Cardiolipin Biosynthesis CL(16:1(9Z)/22:6(4Z,7Z,10Z,13Z,16Z,19Z)/22:6(4Z,7Z,10Z,13Z,16Z,19Z)/22:6(4Z,7Z,10Z,13Z,16Z,19Z)) (SMP0078126); Cardiolipin Biosynthesis CL(18:0/16:0/16:1(9Z)/16:0) (SMP0078127); Cardiolipin Biosynthesis CL(18:0/16:0/16:1(9Z)/16:1(9Z)) (SMP0078128); Cardiolipin Biosynthesis CL(18:0/16:0/16:1(9Z)/18:0) (SMP0078129); Cardiolipin Biosynthesis CL(18:0/16:0/18:0/16:0) (SMP0078130); Cardiolipin Biosynthesis CL(18:0/16:0/18:0/16:1(9Z)) (SMP0078131); Cardiolipin Biosynthesis CL(18:0/16:0/18:0/18:0) (SMP0078132); Cardiolipin Biosynthesis CL(18:0/16:0/18:0/18:1(11Z)) (SMP0078133); Cardiolipin Biosynthesis CL(18:0/16:0/18:0/18:1(9Z)) (SMP0078134); Cardiolipin Biosynthesis CL(18:0/16:0/18:0/18:2(9Z,12Z)) (SMP0078135); Cardiolipin Biosynthesis CL(18:0/16:0/18:0/20:4(5Z,8Z,11Z,14Z)) (SMP0078136); Cardiolipin Biosynthesis CL(18:0/16:0/18:0/22:5(4Z,7Z,10Z,13Z,16Z)) (SMP0078137); Cardiolipin Biosynthesis CL(18:0/16:0/18:0/22:5(7Z,10Z,13Z,16Z,19Z)) (SMP0078138); Cardiolipin Biosynthesis CL(18:0/16:0/18:0/22:6(4Z,7Z,10Z,13Z,16Z,19Z)) (SMP0078139); Cardiolipin Biosynthesis CL(18:0/16:0/18:1(11Z)/16:0) (SMP0078140); Cardiolipin Biosynthesis CL(18:0/16:0/18:1(11Z)/18:0) (SMP0078141); Cardiolipin Biosynthesis CL(18:0/16:0/18:1(11Z)/18:1(11Z)) (SMP0078142); Cardiolipin Biosynthesis CL(18:0/16:0/18:1(11Z)/18:1(9Z)) (SMP0078143); Cardiolipin Biosynthesis CL(18:0/16:0/18:1(9Z)/16:0) (SMP0078144); Cardiolipin Biosynthesis CL(18:0/16:0/18:1(9Z)/18:0) (SMP0078145); Cardiolipin Biosynthesis CL(18:0/16:0/18:1(9Z)/18:1(11Z)) (SMP0078146); Cardiolipin Biosynthesis CL(18:0/16:0/18:1(9Z)/18:1(9Z)) (SMP0078147); Cardiolipin Biosynthesis CL(18:0/16:0/18:2(9Z,12Z)/16:0) (SMP0078148); Cardiolipin Biosynthesis CL(18:0/16:0/18:2(9Z,12Z)/18:0) (SMP0078149); Cardiolipin Biosynthesis CL(18:0/16:0/18:2(9Z,12Z)/18:2(9Z,12Z)) (SMP0078150); Cardiolipin Biosynthesis CL(18:0/16:0/20:4(5Z,8Z,11Z,14Z)/16:0) (SMP0078151); Cardiolipin Biosynthesis CL(18:0/16:0/20:4(5Z,8Z,11Z,14Z)/18:0) (SMP0078152); Cardiolipin Biosynthesis CL(18:0/16:0/20:4(5Z,8Z,11Z,14Z)/20:4(5Z,8Z,11Z,14Z)) (SMP0078153); Cardiolipin Biosynthesis CL(18:0/16:0/22:5(4Z,7Z,10Z,13Z,16Z)/16:0) (SMP0078154); Cardiolipin Biosynthesis CL(18:0/16:0/22:5(4Z,7Z,10Z,13Z,16Z)/18:0) (SMP0078155); Cardiolipin Biosynthesis CL(18:0/16:0/22:5(4Z,7Z,10Z,13Z,16Z)/22:5(4Z,7Z,10Z,13Z,16Z)) (SMP0078156); Cardiolipin Biosynthesis CL(18:0/16:0/22:5(4Z,7Z,10Z,13Z,16Z)/22:5(7Z,10Z,13Z,16Z,19Z)) (SMP0078157); Cardiolipin Biosynthesis CL(18:0/16:0/22:5(7Z,10Z,13Z,16Z,19Z)/16:0) (SMP0078158); Cardiolipin Biosynthesis CL(18:0/16:0/22:5(7Z,10Z,13Z,16Z,19Z)/18:0) (SMP0078159); Cardiolipin Biosynthesis CL(18:0/16:0/22:5(7Z,10Z,13Z,16Z,19Z)/22:5(4Z,7Z,10Z,13Z,16Z)) (SMP0078160); Cardiolipin Biosynthesis CL(18:0/16:0/22:5(7Z,10Z,13Z,16Z,19Z)/22:5(7Z,10Z,13Z,16Z,19Z)) (SMP0078161); Cardiolipin Biosynthesis CL(18:0/16:0/22:6(4Z,7Z,10Z,13Z,16Z,19Z)/16:0) (SMP0078162); Cardiolipin Biosynthesis CL(18:0/16:0/22:6(4Z,7Z,10Z,13Z,16Z,19Z)/18:0) (SMP0078163); Cardiolipin Biosynthesis CL(18:0/16:0/22:6(4Z,7Z,10Z,13Z,16Z,19Z)/22:6(4Z,7Z,10Z,13Z,16Z,19Z)) (SMP0078164); Cardiolipin Biosynthesis CL(18:0/16:1(9Z)/16:1(9Z)/16:0) (SMP0078165); Cardiolipin Biosynthesis CL(18:0/16:1(9Z)/16:1(9Z)/16:1(9Z)) (SMP0078166); Cardiolipin Biosynthesis CL(18:0/16:1(9Z)/16:1(9Z)/18:0) (SMP0078167); Cardiolipin Biosynthesis CL(18:0/16:1(9Z)/16:1(9Z)/18:1(11Z)) (SMP0078168); Cardiolipin Biosynthesis CL(18:0/16:1(9Z)/16:1(9Z)/18:1(9Z)) (SMP0078169); Cardiolipin Biosynthesis CL(18:0/16:1(9Z)/16:1(9Z)/18:2(9Z,12Z)) (SMP0078170); Cardiolipin Biosynthesis CL(18:0/16:1(9Z)/16:1(9Z)/20:4(5Z,8Z,11Z,14Z)) (SMP0078171); Cardiolipin Biosynthesis CL(18:0/16:1(9Z)/16:1(9Z)/22:5(4Z,7Z,10Z,13Z,16Z)) (SMP0078172); Cardiolipin Biosynthesis CL(18:0/16:1(9Z)/16:1(9Z)/22:5(7Z,10Z,13Z,16Z,19Z)) (SMP0078173); Cardiolipin Biosynthesis CL(18:0/16:1(9Z)/16:1(9Z)/22:6(4Z,7Z,10Z,13Z,16Z,19Z)) (SMP0078174); Cardiolipin Biosynthesis CL(18:0/16:1(9Z)/18:0/16:1(9Z)) (SMP0078175); Cardiolipin Biosynthesis CL(18:0/16:1(9Z)/18:0/18:1(11Z)) (SMP0078176); Cardiolipin Biosynthesis CL(18:0/16:1(9Z)/18:0/18:1(9Z)) (SMP0078177); Cardiolipin Biosynthesis CL(18:0/16:1(9Z)/18:0/18:2(9Z,12Z)) (SMP0078178); Cardiolipin Biosynthesis CL(18:0/16:1(9Z)/18:0/20:4(5Z,8Z,11Z,14Z)) (SMP0078179); Cardiolipin Biosynthesis CL(18:0/16:1(9Z)/18:0/22:5(4Z,7Z,10Z,13Z,16Z)) (SMP0078180); Cardiolipin Biosynthesis CL(18:0/16:1(9Z)/18:0/22:5(7Z,10Z,13Z,16Z,19Z)) (SMP0078181); Cardiolipin Biosynthesis CL(18:0/16:1(9Z)/18:0/22:6(4Z,7Z,10Z,13Z,16Z,19Z)) (SMP0078182); Cardiolipin Biosynthesis CL(18:0/16:1(9Z)/18:1(11Z)/16:1(9Z)) (SMP0078183); Cardiolipin Biosynthesis CL(18:0/16:1(9Z)/18:1(11Z)/18:0) (SMP0078184); Cardiolipin Biosynthesis CL(18:0/16:1(9Z)/18:1(11Z)/18:1(11Z)) (SMP0078185); Cardiolipin Biosynthesis CL(18:0/16:1(9Z)/18:1(11Z)/18:1(9Z)) (SMP0078186); Cardiolipin Biosynthesis CL(18:0/16:1(9Z)/18:1(9Z)/16:1(9Z)) (SMP0078187); Cardiolipin Biosynthesis CL(18:0/16:1(9Z)/18:1(9Z)/18:0) (SMP0078188); Cardiolipin Biosynthesis CL(18:0/16:1(9Z)/18:1(9Z)/18:1(11Z)) (SMP0078189); Cardiolipin Biosynthesis CL(18:0/16:1(9Z)/18:1(9Z)/18:1(9Z)) (SMP0078190); Cardiolipin Biosynthesis CL(18:0/16:1(9Z)/18:2(9Z,12Z)/16:1(9Z)) (SMP0078191); Cardiolipin Biosynthesis CL(18:0/16:1(9Z)/18:2(9Z,12Z)/18:0) (SMP0078192); Cardiolipin Biosynthesis CL(18:0/16:1(9Z)/18:2(9Z,12Z)/18:2(9Z,12Z)) (SMP0078193); Cardiolipin Biosynthesis CL(18:0/16:1(9Z)/20:4(5Z,8Z,11Z,14Z)/16:1(9Z)) (SMP0078194); Cardiolipin Biosynthesis CL(18:0/16:1(9Z)/20:4(5Z,8Z,11Z,14Z)/18:0) (SMP0078195); Cardiolipin Biosynthesis CL(18:0/16:1(9Z)/20:4(5Z,8Z,11Z,14Z)/20:4(5Z,8Z,11Z,14Z)) (SMP0078196); Cardiolipin Biosynthesis CL(18:0/16:1(9Z)/22:5(4Z,7Z,10Z,13Z,16Z)/16:1(9Z)) (SMP0078197); Cardiolipin Biosynthesis CL(18:0/16:1(9Z)/22:5(4Z,7Z,10Z,13Z,16Z)/18:0) (SMP0078198); Cardiolipin Biosynthesis CL(18:0/16:1(9Z)/22:5(4Z,7Z,10Z,13Z,16Z)/22:5(4Z,7Z,10Z,13Z,16Z)) (SMP0078199); Cardiolipin Biosynthesis CL(18:0/16:1(9Z)/22:5(4Z,7Z,10Z,13Z,16Z)/22:5(7Z,10Z,13Z,16Z,19Z)) (SMP0078200); Cardiolipin Biosynthesis CL(18:0/16:1(9Z)/22:5(7Z,10Z,13Z,16Z,19Z)/16:1(9Z)) (SMP0078201); Cardiolipin Biosynthesis CL(18:0/16:1(9Z)/22:5(7Z,10Z,13Z,16Z,19Z)/18:0) (SMP0078202); Cardiolipin Biosynthesis CL(18:0/16:1(9Z)/22:5(7Z,10Z,13Z,16Z,19Z)/22:5(4Z,7Z,10Z,13Z,16Z)) (SMP0078203); Cardiolipin Biosynthesis CL(18:0/16:1(9Z)/22:5(7Z,10Z,13Z,16Z,19Z)/22:5(7Z,10Z,13Z,16Z,19Z)) (SMP0078204); Cardiolipin Biosynthesis CL(18:0/16:1(9Z)/22:6(4Z,7Z,10Z,13Z,16Z,19Z)/16:1(9Z)) (SMP0078205); Cardiolipin Biosynthesis CL(18:0/16:1(9Z)/22:6(4Z,7Z,10Z,13Z,16Z,19Z)/18:0) (SMP0078206); Cardiolipin Biosynthesis CL(18:0/16:1(9Z)/22:6(4Z,7Z,10Z,13Z,16Z,19Z)/22:6(4Z,7Z,10Z,13Z,16Z,19Z)) (SMP0078207); Cardiolipin Biosynthesis CL(18:0/18:0/16:1(9Z)/16:0) (SMP0078208); Cardiolipin Biosynthesis CL(18:0/18:0/16:1(9Z)/16:1(9Z)) (SMP0078209); Cardiolipin Biosynthesis CL(18:0/18:0/16:1(9Z)/18:0) (SMP0078210); Cardiolipin Biosynthesis CL(18:0/18:0/16:1(9Z)/18:1(11Z)) (SMP0078211); Cardiolipin Biosynthesis CL(18:0/18:0/16:1(9Z)/18:1(9Z)) (SMP0078212); Cardiolipin Biosynthesis CL(18:0/18:0/16:1(9Z)/18:2(9Z,12Z)) (SMP0078213); Cardiolipin Biosynthesis CL(18:0/18:0/16:1(9Z)/20:4(5Z,8Z,11Z,14Z)) (SMP0078214); Cardiolipin Biosynthesis CL(18:0/18:0/16:1(9Z)/22:5(4Z,7Z,10Z,13Z,16Z)) (SMP0078215); Cardiolipin Biosynthesis CL(18:0/18:0/16:1(9Z)/22:5(7Z,10Z,13Z,16Z,19Z)) (SMP0078216); Cardiolipin Biosynthesis CL(18:0/18:0/16:1(9Z)/22:6(4Z,7Z,10Z,13Z,16Z,19Z)) (SMP0078217); Cardiolipin Biosynthesis CL(18:0/18:0/18:0/16:1(9Z)) (SMP0078218); Cardiolipin Biosynthesis CL(18:0/18:0/18:0/18:0) (SMP0078219); Cardiolipin Biosynthesis CL(18:0/18:0/18:0/18:1(11Z)) (SMP0078220); Cardiolipin Biosynthesis CL(18:0/18:0/18:0/18:1(9Z)) (SMP0078221); Cardiolipin Biosynthesis CL(18:0/18:0/18:0/18:2(9Z,12Z)) (SMP0078222); Cardiolipin Biosynthesis CL(18:0/18:0/18:0/20:4(5Z,8Z,11Z,14Z)) (SMP0078223); Cardiolipin Biosynthesis CL(18:0/18:0/18:0/22:5(4Z,7Z,10Z,13Z,16Z)) (SMP0078224); Cardiolipin Biosynthesis CL(18:0/18:0/18:0/22:5(7Z,10Z,13Z,16Z,19Z)) (SMP0078225); Cardiolipin Biosynthesis CL(18:0/18:0/18:0/22:6(4Z,7Z,10Z,13Z,16Z,19Z)) (SMP0078226); Cardiolipin Biosynthesis CL(18:0/18:0/18:1(11Z)/16:0) (SMP0078227); Cardiolipin Biosynthesis CL(18:0/18:0/18:1(11Z)/16:1(9Z)) (SMP0078228); Cardiolipin Biosynthesis CL(18:0/18:0/18:1(11Z)/18:0) (SMP0078229); Cardiolipin Biosynthesis CL(18:0/18:0/18:1(11Z)/18:1(11Z)) (SMP0078230); Cardiolipin Biosynthesis CL(18:0/18:0/18:1(11Z)/18:1(9Z)) (SMP0078231); Cardiolipin Biosynthesis CL(18:0/18:0/18:1(11Z)/18:2(9Z,12Z)) (SMP0078232); Cardiolipin Biosynthesis CL(18:0/18:0/18:1(11Z)/20:4(5Z,8Z,11Z,14Z)) (SMP0078233); Cardiolipin Biosynthesis CL(18:0/18:0/18:1(11Z)/22:5(4Z,7Z,10Z,13Z,16Z)) (SMP0078234); Cardiolipin Biosynthesis CL(18:0/18:0/18:1(11Z)/22:5(7Z,10Z,13Z,16Z,19Z)) (SMP0078235); Cardiolipin Biosynthesis CL(18:0/18:0/18:1(11Z)/22:6(4Z,7Z,10Z,13Z,16Z,19Z)) (SMP0078236); Cardiolipin Biosynthesis CL(18:0/18:0/18:1(9Z)/16:0) (SMP0078237); Cardiolipin Biosynthesis CL(18:0/18:0/18:1(9Z)/16:1(9Z)) (SMP0078238); Cardiolipin Biosynthesis CL(18:0/18:0/18:1(9Z)/18:0) (SMP0078239); Cardiolipin Biosynthesis CL(18:0/18:0/18:1(9Z)/18:1(11Z)) (SMP0078240); Cardiolipin Biosynthesis CL(18:0/18:0/18:1(9Z)/18:1(9Z)) (SMP0078241); Cardiolipin Biosynthesis CL(18:0/18:0/18:1(9Z)/18:2(9Z,12Z)) (SMP0078242); Cardiolipin Biosynthesis CL(18:0/18:0/18:1(9Z)/20:4(5Z,8Z,11Z,14Z)) (SMP0078243); Cardiolipin Biosynthesis CL(18:0/18:0/18:1(9Z)/22:5(4Z,7Z,10Z,13Z,16Z)) (SMP0078244); Cardiolipin Biosynthesis CL(18:0/18:0/18:1(9Z)/22:5(7Z,10Z,13Z,16Z,19Z)) (SMP0078245); Cardiolipin Biosynthesis CL(18:0/18:0/18:1(9Z)/22:6(4Z,7Z,10Z,13Z,16Z,19Z)) (SMP0078246); Cardiolipin Biosynthesis CL(18:0/18:0/18:2(9Z,12Z)/16:0) (SMP0078247); Cardiolipin Biosynthesis CL(18:0/18:0/18:2(9Z,12Z)/16:1(9Z)) (SMP0078248); Cardiolipin Biosynthesis CL(18:0/18:0/18:2(9Z,12Z)/18:0) (SMP0078249); Cardiolipin Biosynthesis CL(18:0/18:0/18:2(9Z,12Z)/18:1(11Z)) (SMP0078250); Cardiolipin Biosynthesis CL(18:0/18:0/18:2(9Z,12Z)/18:1(9Z)) (SMP0078251); Cardiolipin Biosynthesis CL(18:0/18:0/18:2(9Z,12Z)/18:2(9Z,12Z)) (SMP0078252); Cardiolipin Biosynthesis CL(18:0/18:0/18:2(9Z,12Z)/20:4(5Z,8Z,11Z,14Z)) (SMP0078253); Cardiolipin Biosynthesis CL(18:0/18:0/18:2(9Z,12Z)/22:5(4Z,7Z,10Z,13Z,16Z)) (SMP0078254); Cardiolipin Biosynthesis CL(18:0/18:0/18:2(9Z,12Z)/22:5(7Z,10Z,13Z,16Z,19Z)) (SMP0078255); Cardiolipin Biosynthesis CL(18:0/18:0/18:2(9Z,12Z)/22:6(4Z,7Z,10Z,13Z,16Z,19Z)) (SMP0078256); Cardiolipin Biosynthesis CL(18:0/18:0/20:4(5Z,8Z,11Z,14Z)/16:0) (SMP0078257); Cardiolipin Biosynthesis CL(18:0/18:0/20:4(5Z,8Z,11Z,14Z)/16:1(9Z)) (SMP0078258); Cardiolipin Biosynthesis CL(18:0/18:0/20:4(5Z,8Z,11Z,14Z)/18:0) (SMP0078259); Cardiolipin Biosynthesis CL(18:0/18:0/20:4(5Z,8Z,11Z,14Z)/18:1(11Z)) (SMP0078260); Cardiolipin Biosynthesis CL(18:0/18:0/20:4(5Z,8Z,11Z,14Z)/18:1(9Z)) (SMP0078261); Cardiolipin Biosynthesis CL(18:0/18:0/20:4(5Z,8Z,11Z,14Z)/18:2(9Z,12Z)) (SMP0078262); Cardiolipin Biosynthesis CL(18:0/18:0/20:4(5Z,8Z,11Z,14Z)/20:4(5Z,8Z,11Z,14Z)) (SMP0078263); Cardiolipin Biosynthesis CL(18:0/18:0/20:4(5Z,8Z,11Z,14Z)/22:5(4Z,7Z,10Z,13Z,16Z)) (SMP0078264); Cardiolipin Biosynthesis CL(18:0/18:0/20:4(5Z,8Z,11Z,14Z)/22:5(7Z,10Z,13Z,16Z,19Z)) (SMP0078265); Cardiolipin Biosynthesis CL(18:0/18:0/20:4(5Z,8Z,11Z,14Z)/22:6(4Z,7Z,10Z,13Z,16Z,19Z)) (SMP0078266); Cardiolipin Biosynthesis CL(18:0/18:0/22:5(4Z,7Z,10Z,13Z,16Z)/16:0) (SMP0078267); Cardiolipin Biosynthesis CL(18:0/18:0/22:5(4Z,7Z,10Z,13Z,16Z)/16:1(9Z)) (SMP0078268); Cardiolipin Biosynthesis CL(18:0/18:0/22:5(4Z,7Z,10Z,13Z,16Z)/18:0) (SMP0078269); Cardiolipin Biosynthesis CL(18:0/18:0/22:5(4Z,7Z,10Z,13Z,16Z)/18:1(11Z)) (SMP0078270); Cardiolipin Biosynthesis CL(18:0/18:0/22:5(4Z,7Z,10Z,13Z,16Z)/18:1(9Z)) (SMP0078271); Cardiolipin Biosynthesis CL(18:0/18:0/22:5(4Z,7Z,10Z,13Z,16Z)/18:2(9Z,12Z)) (SMP0078272); Cardiolipin Biosynthesis CL(18:0/18:0/22:5(4Z,7Z,10Z,13Z,16Z)/20:4(5Z,8Z,11Z,14Z)) (SMP0078273); Cardiolipin Biosynthesis CL(18:0/18:0/22:5(4Z,7Z,10Z,13Z,16Z)/22:5(4Z,7Z,10Z,13Z,16Z)) (SMP0078274); Cardiolipin Biosynthesis CL(18:0/18:0/22:5(4Z,7Z,10Z,13Z,16Z)/22:5(7Z,10Z,13Z,16Z,19Z)) (SMP0078275); Cardiolipin Biosynthesis CL(18:0/18:0/22:5(4Z,7Z,10Z,13Z,16Z)/22:6(4Z,7Z,10Z,13Z,16Z,19Z)) (SMP0078276); Cardiolipin Biosynthesis CL(18:0/18:0/22:5(7Z,10Z,13Z,16Z,19Z)/16:0) (SMP0078277); Cardiolipin Biosynthesis CL(18:0/18:0/22:5(7Z,10Z,13Z,16Z,19Z)/16:1(9Z)) (SMP0078278); Cardiolipin Biosynthesis CL(18:0/18:0/22:5(7Z,10Z,13Z,16Z,19Z)/18:0) (SMP0078279); Cardiolipin Biosynthesis CL(18:0/18:0/22:5(7Z,10Z,13Z,16Z,19Z)/18:1(11Z)) (SMP0078280); Cardiolipin Biosynthesis CL(18:0/18:0/22:5(7Z,10Z,13Z,16Z,19Z)/18:1(9Z)) (SMP0078281); Cardiolipin Biosynthesis CL(18:0/18:0/22:5(7Z,10Z,13Z,16Z,19Z)/18:2(9Z,12Z)) (SMP0078282); Cardiolipin Biosynthesis CL(18:0/18:0/22:5(7Z,10Z,13Z,16Z,19Z)/20:4(5Z,8Z,11Z,14Z)) (SMP0078283); Cardiolipin Biosynthesis CL(18:0/18:0/22:5(7Z,10Z,13Z,16Z,19Z)/22:5(4Z,7Z,10Z,13Z,16Z)) (SMP0078284); Cardiolipin Biosynthesis CL(18:0/18:0/22:5(7Z,10Z,13Z,16Z,19Z)/22:5(7Z,10Z,13Z,16Z,19Z)) (SMP0078285); Cardiolipin Biosynthesis CL(18:0/18:0/22:5(7Z,10Z,13Z,16Z,19Z)/22:6(4Z,7Z,10Z,13Z,16Z,19Z)) (SMP0078286); Cardiolipin Biosynthesis CL(18:0/18:0/22:6(4Z,7Z,10Z,13Z,16Z,19Z)/16:0) (SMP0078287); Cardiolipin Biosynthesis CL(18:0/18:0/22:6(4Z,7Z,10Z,13Z,16Z,19Z)/16:1(9Z)) (SMP0078288); Cardiolipin Biosynthesis CL(18:0/18:0/22:6(4Z,7Z,10Z,13Z,16Z,19Z)/18:0) (SMP0078289); Cardiolipin Biosynthesis CL(18:0/18:0/22:6(4Z,7Z,10Z,13Z,16Z,19Z)/18:1(11Z)) (SMP0078290); Cardiolipin Biosynthesis CL(18:0/18:0/22:6(4Z,7Z,10Z,13Z,16Z,19Z)/18:1(9Z)) (SMP0078291); Cardiolipin Biosynthesis CL(18:0/18:0/22:6(4Z,7Z,10Z,13Z,16Z,19Z)/18:2(9Z,12Z)) (SMP0078292); Cardiolipin Biosynthesis CL(18:0/18:0/22:6(4Z,7Z,10Z,13Z,16Z,19Z)/20:4(5Z,8Z,11Z,14Z)) (SMP0078293); Cardiolipin Biosynthesis CL(18:0/18:0/22:6(4Z,7Z,10Z,13Z,16Z,19Z)/22:5(4Z,7Z,10Z,13Z,16Z)) (SMP0078294); Cardiolipin Biosynthesis CL(18:0/18:0/22:6(4Z,7Z,10Z,13Z,16Z,19Z)/22:5(7Z,10Z,13Z,16Z,19Z)) (SMP0078295); Cardiolipin Biosynthesis CL(18:0/18:0/22:6(4Z,7Z,10Z,13Z,16Z,19Z)/22:6(4Z,7Z,10Z,13Z,16Z,19Z)) (SMP0078296); Cardiolipin Biosynthesis CL(18:0/18:1(11Z)/16:1(9Z)/16:1(9Z)) (SMP0078297); Cardiolipin Biosynthesis CL(18:0/18:1(11Z)/16:1(9Z)/18:0) (SMP0078298); Cardiolipin Biosynthesis CL(18:0/18:1(11Z)/16:1(9Z)/18:1(11Z)) (SMP0078299); Cardiolipin Biosynthesis CL(18:0/18:1(11Z)/16:1(9Z)/18:1(9Z)) (SMP0078300); Cardiolipin Biosynthesis CL(18:0/18:1(11Z)/18:0/18:1(11Z)) (SMP0078301); Cardiolipin Biosynthesis CL(18:0/18:1(11Z)/18:0/18:1(9Z)) (SMP0078302); Cardiolipin Biosynthesis CL(18:0/18:1(11Z)/18:0/18:2(9Z,12Z)) (SMP0078303); Cardiolipin Biosynthesis CL(18:0/18:1(11Z)/18:0/20:4(5Z,8Z,11Z,14Z)) (SMP0078304); Cardiolipin Biosynthesis CL(18:0/18:1(11Z)/18:0/22:5(4Z,7Z,10Z,13Z,16Z)) (SMP0078305); Cardiolipin Biosynthesis CL(18:0/18:1(11Z)/18:0/22:5(7Z,10Z,13Z,16Z,19Z)) (SMP0078306); Cardiolipin Biosynthesis CL(18:0/18:1(11Z)/18:0/22:6(4Z,7Z,10Z,13Z,16Z,19Z)) (SMP0078307); Cardiolipin Biosynthesis CL(18:0/18:1(11Z)/18:1(11Z)/16:0) (SMP0078308); Cardiolipin Biosynthesis CL(18:0/18:1(11Z)/18:1(11Z)/16:1(9Z)) (SMP0078309); Cardiolipin Biosynthesis CL(18:0/18:1(11Z)/18:1(11Z)/18:0) (SMP0078310); Cardiolipin Biosynthesis CL(18:0/18:1(11Z)/18:1(11Z)/18:1(11Z)) (SMP0078311); Cardiolipin Biosynthesis CL(18:0/18:1(11Z)/18:1(11Z)/18:1(9Z)) (SMP0078312); Cardiolipin Biosynthesis CL(18:0/18:1(11Z)/18:1(11Z)/18:2(9Z,12Z)) (SMP0078313); Cardiolipin Biosynthesis CL(18:0/18:1(11Z)/18:1(11Z)/20:4(5Z,8Z,11Z,14Z)) (SMP0078314); Cardiolipin Biosynthesis CL(18:0/18:1(11Z)/18:1(11Z)/22:5(4Z,7Z,10Z,13Z,16Z)) (SMP0078315); Cardiolipin Biosynthesis CL(18:0/18:1(11Z)/18:1(11Z)/22:5(7Z,10Z,13Z,16Z,19Z)) (SMP0078316); Cardiolipin Biosynthesis CL(18:0/18:1(11Z)/18:1(11Z)/22:6(4Z,7Z,10Z,13Z,16Z,19Z)) (SMP0078317); Cardiolipin Biosynthesis CL(18:0/18:1(11Z)/18:1(9Z)/16:0) (SMP0078318); Cardiolipin Biosynthesis CL(18:0/18:1(11Z)/18:1(9Z)/16:1(9Z)) (SMP0078319); Cardiolipin Biosynthesis CL(18:0/18:1(11Z)/18:1(9Z)/18:0) (SMP0078320); Cardiolipin Biosynthesis CL(18:0/18:1(11Z)/18:1(9Z)/18:1(11Z)) (SMP0078321); Cardiolipin Biosynthesis CL(18:0/18:1(11Z)/18:1(9Z)/18:1(9Z)) (SMP0078322); Cardiolipin Biosynthesis CL(18:0/18:1(11Z)/18:1(9Z)/18:2(9Z,12Z)) (SMP0078323); Cardiolipin Biosynthesis CL(18:0/18:1(11Z)/18:1(9Z)/20:4(5Z,8Z,11Z,14Z)) (SMP0078324); Cardiolipin Biosynthesis CL(18:0/18:1(11Z)/18:1(9Z)/22:5(4Z,7Z,10Z,13Z,16Z)) (SMP0078325); Cardiolipin Biosynthesis CL(18:0/18:1(11Z)/18:1(9Z)/22:5(7Z,10Z,13Z,16Z,19Z)) (SMP0078326); Cardiolipin Biosynthesis CL(18:0/18:1(11Z)/18:1(9Z)/22:6(4Z,7Z,10Z,13Z,16Z,19Z)) (SMP0078327); Cardiolipin Biosynthesis CL(18:0/18:1(11Z)/18:2(9Z,12Z)/18:0) (SMP0078328); Cardiolipin Biosynthesis CL(18:0/18:1(11Z)/18:2(9Z,12Z)/18:1(11Z)) (SMP0078329); Cardiolipin Biosynthesis CL(18:0/18:1(11Z)/18:2(9Z,12Z)/18:1(9Z)) (SMP0078330); Cardiolipin Biosynthesis CL(18:0/18:1(11Z)/18:2(9Z,12Z)/18:2(9Z,12Z)) (SMP0078331); Cardiolipin Biosynthesis CL(18:0/18:1(11Z)/20:4(5Z,8Z,11Z,14Z)/18:0) (SMP0078332); Cardiolipin Biosynthesis CL(18:0/18:1(11Z)/20:4(5Z,8Z,11Z,14Z)/18:1(11Z)) (SMP0078333); Cardiolipin Biosynthesis CL(18:0/18:1(11Z)/20:4(5Z,8Z,11Z,14Z)/18:1(9Z)) (SMP0078334); Cardiolipin Biosynthesis CL(18:0/18:1(11Z)/20:4(5Z,8Z,11Z,14Z)/20:4(5Z,8Z,11Z,14Z)) (SMP0078335); Cardiolipin Biosynthesis CL(18:0/18:1(11Z)/22:5(4Z,7Z,10Z,13Z,16Z)/18:0) (SMP0078336); Cardiolipin Biosynthesis CL(18:0/18:1(11Z)/22:5(4Z,7Z,10Z,13Z,16Z)/18:1(11Z)) (SMP0078337); Cardiolipin Biosynthesis CL(18:0/18:1(11Z)/22:5(4Z,7Z,10Z,13Z,16Z)/18:1(9Z)) (SMP0078338); Cardiolipin Biosynthesis CL(18:0/18:1(11Z)/22:5(4Z,7Z,10Z,13Z,16Z)/22:5(4Z,7Z,10Z,13Z,16Z)) (SMP0078339); Cardiolipin Biosynthesis CL(18:0/18:1(11Z)/22:5(4Z,7Z,10Z,13Z,16Z)/22:5(7Z,10Z,13Z,16Z,19Z)) (SMP0078340); Cardiolipin Biosynthesis CL(18:0/18:1(11Z)/22:5(7Z,10Z,13Z,16Z,19Z)/18:0) (SMP0078341); Cardiolipin Biosynthesis CL(18:0/18:1(11Z)/22:5(7Z,10Z,13Z,16Z,19Z)/18:1(11Z)) (SMP0078342); Cardiolipin Biosynthesis CL(18:0/18:1(11Z)/22:5(7Z,10Z,13Z,16Z,19Z)/18:1(9Z)) (SMP0078343); Cardiolipin Biosynthesis CL(18:0/18:1(11Z)/22:5(7Z,10Z,13Z,16Z,19Z)/22:5(4Z,7Z,10Z,13Z,16Z)) (SMP0078344); Cardiolipin Biosynthesis CL(18:0/18:1(11Z)/22:5(7Z,10Z,13Z,16Z,19Z)/22:5(7Z,10Z,13Z,16Z,19Z)) (SMP0078345); Cardiolipin Biosynthesis CL(18:0/18:1(11Z)/22:6(4Z,7Z,10Z,13Z,16Z,19Z)/18:0) (SMP0078346); Cardiolipin Biosynthesis CL(18:0/18:1(11Z)/22:6(4Z,7Z,10Z,13Z,16Z,19Z)/18:1(11Z)) (SMP0078347); Cardiolipin Biosynthesis CL(18:0/18:1(11Z)/22:6(4Z,7Z,10Z,13Z,16Z,19Z)/18:1(9Z)) (SMP0078348); Cardiolipin Biosynthesis CL(18:0/18:1(11Z)/22:6(4Z,7Z,10Z,13Z,16Z,19Z)/22:6(4Z,7Z,10Z,13Z,16Z,19Z)) (SMP0078349); Cardiolipin Biosynthesis CL(18:0/18:1(9Z)/16:1(9Z)/16:1(9Z)) (SMP0078350); Cardiolipin Biosynthesis CL(18:0/18:1(9Z)/16:1(9Z)/18:0) (SMP0078351); Cardiolipin Biosynthesis CL(18:0/18:1(9Z)/16:1(9Z)/18:1(11Z)) (SMP0078352); Cardiolipin Biosynthesis CL(18:0/18:1(9Z)/16:1(9Z)/18:1(9Z)) (SMP0078353); Cardiolipin Biosynthesis CL(18:0/18:1(9Z)/18:0/18:1(9Z)) (SMP0078354); Cardiolipin Biosynthesis CL(18:0/18:1(9Z)/18:0/18:2(9Z,12Z)) (SMP0078355); Cardiolipin Biosynthesis CL(18:0/18:1(9Z)/18:0/20:4(5Z,8Z,11Z,14Z)) (SMP0078356); Cardiolipin Biosynthesis CL(18:0/18:1(9Z)/18:0/22:5(4Z,7Z,10Z,13Z,16Z)) (SMP0078357); Cardiolipin Biosynthesis CL(18:0/18:1(9Z)/18:0/22:5(7Z,10Z,13Z,16Z,19Z)) (SMP0078358); Cardiolipin Biosynthesis CL(18:0/18:1(9Z)/18:0/22:6(4Z,7Z,10Z,13Z,16Z,19Z)) (SMP0078359); Cardiolipin Biosynthesis CL(18:0/18:1(9Z)/18:1(11Z)/16:0) (SMP0078360); Cardiolipin Biosynthesis CL(18:0/18:1(9Z)/18:1(11Z)/16:1(9Z)) (SMP0078361); Cardiolipin Biosynthesis CL(18:0/18:1(9Z)/18:1(11Z)/18:0) (SMP0078362); Cardiolipin Biosynthesis CL(18:0/18:1(9Z)/18:1(11Z)/18:1(11Z)) (SMP0078363); Cardiolipin Biosynthesis CL(18:0/18:1(9Z)/18:1(11Z)/18:1(9Z)) (SMP0078364); Cardiolipin Biosynthesis CL(18:0/18:1(9Z)/18:1(11Z)/18:2(9Z,12Z)) (SMP0078365); Cardiolipin Biosynthesis CL(18:0/18:1(9Z)/18:1(11Z)/20:4(5Z,8Z,11Z,14Z)) (SMP0078366); Cardiolipin Biosynthesis CL(18:0/18:1(9Z)/18:1(11Z)/22:5(4Z,7Z,10Z,13Z,16Z)) (SMP0078367); Cardiolipin Biosynthesis CL(18:0/18:1(9Z)/18:1(11Z)/22:5(7Z,10Z,13Z,16Z,19Z)) (SMP0078368); Cardiolipin Biosynthesis CL(18:0/18:1(9Z)/18:1(11Z)/22:6(4Z,7Z,10Z,13Z,16Z,19Z)) (SMP0078369); Cardiolipin Biosynthesis CL(18:0/18:1(9Z)/18:1(9Z)/16:0) (SMP0078370); Cardiolipin Biosynthesis CL(18:0/18:1(9Z)/18:1(9Z)/16:1(9Z)) (SMP0078371); Cardiolipin Biosynthesis CL(18:0/18:1(9Z)/18:1(9Z)/18:0) (SMP0078372); Cardiolipin Biosynthesis CL(18:0/18:1(9Z)/18:1(9Z)/18:1(11Z)) (SMP0078373); Cardiolipin Biosynthesis CL(18:0/18:1(9Z)/18:1(9Z)/18:1(9Z)) (SMP0078374); Cardiolipin Biosynthesis CL(18:0/18:1(9Z)/18:1(9Z)/18:2(9Z,12Z)) (SMP0078375); Cardiolipin Biosynthesis CL(18:0/18:1(9Z)/18:1(9Z)/20:4(5Z,8Z,11Z,14Z)) (SMP0078376); Cardiolipin Biosynthesis CL(18:0/18:1(9Z)/18:1(9Z)/22:5(4Z,7Z,10Z,13Z,16Z)) (SMP0078377); Cardiolipin Biosynthesis CL(18:0/18:1(9Z)/18:1(9Z)/22:5(7Z,10Z,13Z,16Z,19Z)) (SMP0078378); Cardiolipin Biosynthesis CL(18:0/18:1(9Z)/18:1(9Z)/22:6(4Z,7Z,10Z,13Z,16Z,19Z)) (SMP0078379); Cardiolipin Biosynthesis CL(18:0/18:1(9Z)/18:2(9Z,12Z)/18:0) (SMP0078380); Cardiolipin Biosynthesis CL(18:0/18:1(9Z)/18:2(9Z,12Z)/18:1(11Z)) (SMP0078381); Cardiolipin Biosynthesis CL(18:0/18:1(9Z)/18:2(9Z,12Z)/18:1(9Z)) (SMP0078382); Cardiolipin Biosynthesis CL(18:0/18:1(9Z)/18:2(9Z,12Z)/18:2(9Z,12Z)) (SMP0078383); Cardiolipin Biosynthesis CL(18:0/18:1(9Z)/20:4(5Z,8Z,11Z,14Z)/18:0) (SMP0078384); Cardiolipin Biosynthesis CL(18:0/18:1(9Z)/20:4(5Z,8Z,11Z,14Z)/18:1(11Z)) (SMP0078385); Cardiolipin Biosynthesis CL(18:0/18:1(9Z)/20:4(5Z,8Z,11Z,14Z)/18:1(9Z)) (SMP0078386); Cardiolipin Biosynthesis CL(18:0/18:1(9Z)/20:4(5Z,8Z,11Z,14Z)/20:4(5Z,8Z,11Z,14Z)) (SMP0078387); Cardiolipin Biosynthesis CL(18:0/18:1(9Z)/22:5(4Z,7Z,10Z,13Z,16Z)/18:0) (SMP0078388); Cardiolipin Biosynthesis CL(18:0/18:1(9Z)/22:5(4Z,7Z,10Z,13Z,16Z)/18:1(11Z)) (SMP0078389); Cardiolipin Biosynthesis CL(18:0/18:1(9Z)/22:5(4Z,7Z,10Z,13Z,16Z)/18:1(9Z)) (SMP0078390); Cardiolipin Biosynthesis CL(18:0/18:1(9Z)/22:5(4Z,7Z,10Z,13Z,16Z)/22:5(4Z,7Z,10Z,13Z,16Z)) (SMP0078391)

Protein: Dihydroxyacetone phosphate acyltransferase (gene GNPAT, UniProt A4IF87, BMDBP00212) (part 5 of 47)